Phenobarbital
Chlorocebus sabaeus, Comparative Toxicogenomics Database, MeSH D010634

Phenobarbital results in increased expression of mRNA:
- CYP2B6 (PMID 22935730)
